A biosynthetic gene cluster
Organism: Streptomyces sp. TA-0256 (NCBI taxon 573242)
Biosynthetic class: PKS
Locus: AB469194.1
Annotation: completeness unknown, quality questionable.

Genes, in cluster order
- BAJ52667.1 (204 aa, - strand): hypothetical protein
- BAJ52668.1 (280 aa, - strand): hypothetical protein
- pnxR1 (BAJ52669.1; 167 aa, - strand): putative transcriptional regulator. predicted role: regulatory
- pnxT (BAJ52670.1; 618 aa, + strand): putative transporter. predicted role: transport
- pnxO1 (BAJ52671.1; 328 aa, - strand): putative dehydrogenase. predicted role: biosynthetic, additional; domain order PKS_KR
- pnxE1 (BAJ52672.1; 152 aa, + strand): hypothetical protein
- pnxMT1 (BAJ52673.1; 209 aa, + strand): putative methyltransferase
- pnxR2 (BAJ52674.1; 635 aa, + strand): putative transcriptional regulator. predicted role: regulatory
- pnxO2 (BAJ52675.1; 419 aa, + strand): putative cytochrome P450. predicted role: biosynthetic, additional; domains p450
- pnxF (BAJ52676.1; 181 aa, + strand): hypothetical protein
- pnxO3 (BAJ52677.1; 405 aa, - strand): putative cytochrome P450. predicted role: biosynthetic, additional; domains p450
- pnxJ (BAJ52678.1; 334 aa, - strand): putative acyltransferase. predicted role: biosynthetic, additional; domain order PKS_AT
- pnxK (BAJ52679.1; 107 aa, + strand): putative polyketide cyclase. predicted role: biosynthetic, additional
- pnxL (BAJ52680.1; 174 aa, + strand): putative polyketide cyclase. predicted role: biosynthetic, additional; domains MannoseP_isomer
- pnxA (BAJ52681.1; 423 aa, + strand): putative ketoacyl synthase. predicted role: biosynthetic; domain order PKS_KS(Iterative-KS)
- pnxB (BAJ52682.1; 417 aa, + strand): putative ketoacyl synthase. predicted role: biosynthetic; domain order PKS_KS(Modular-KS)
- pnxC (BAJ52683.1; 85 aa, + strand): putative acyl carrier protein. predicted role: biosynthetic, additional; domain order ACP
- pnxD (BAJ52684.1; 157 aa, + strand): putative polyketide cyclase. predicted role: biosynthetic, additional; domain order Polyketide_cyc2
- pnxE2 (BAJ52685.1; 152 aa, + strand): hypothetical protein
- pnxG (BAJ52686.1; 249 aa, + strand): putative 3-oxoacyl-ACP reductase. predicted role: biosynthetic, additional; domain order PKS_KR
- pnxH (BAJ52687.1; 109 aa, + strand): hypothetical protein
- pnxI (BAJ52688.1; 110 aa, + strand): hypothetical protein
- pnxM (BAJ52689.1; 82 aa, + strand): hypothetical protein
- pnxS2 (BAJ52690.1; 347 aa, + strand): putative dTDP-glucose 4,6-dehydratase. predicted role: biosynthetic, additional; domain order NAD_binding_4
- pnxS1 (BAJ52691.1; 355 aa, + strand): putative glucose-1-phosphate thymidylyltransferase. predicted role: biosynthetic, additional; domains NTP_transf_3
- pnxS3 (BAJ52692.1; 497 aa, + strand): putative NDP-hexose 2,3-dehydratase
- pnxS4 (BAJ52693.1; 337 aa, + strand): putative NDP-hexose-3-ketoreductase. predicted role: biosynthetic, additional
- pnxO4 (BAJ52694.1; 541 aa, + strand): putative polyketide hydroxylase. predicted role: biosynthetic, additional
- pnxN (BAJ52695.1; 231 aa, + strand): putative AHL-lactonase
- pnxO5 (BAJ52696.1; 419 aa, - strand): putative cytochrome P450. predicted role: biosynthetic, additional; domains p450
- pnxGT1 (BAJ52697.1; 434 aa, - strand): putative glycosyltransferase. predicted role: biosynthetic, additional; domains MGT
- pnxP (BAJ52698.1; 439 aa, - strand): putative amidohydrolase
- pnxO6 (BAJ52699.1; 500 aa, + strand): putative FAD-binding monooxygenase. predicted role: biosynthetic, additional; domains Pyr_redox_2
- pnxMT2 (BAJ52700.1; 269 aa, + strand): putative methyltransferase
- pnxGT2 (BAJ52701.1; 388 aa, + strand): putative glycosyltransferase. predicted role: biosynthetic, additional; domains MGT
- pnxQ (BAJ52702.1; 142 aa, - strand): hypothetical protein
- pnxS5 (BAJ52703.1; 258 aa, + strand): putative NDP-hexose-4-ketoreductase. predicted role: biosynthetic, additional; domains RmlD_sub_bind
- pnxU (BAJ52704.1; 333 aa, + strand): putative 3-oxoacyl-ACP synthase III. predicted role: biosynthetic, additional; domains fabH
- pnxV (BAJ52705.1; 85 aa, + strand): putative acyl carrier protein. predicted role: biosynthetic, additional; domain order PP-binding
- pnxO7 (BAJ52706.1; 318 aa, - strand): putative dehydrogenase. predicted role: biosynthetic, additional
- pnxO8 (BAJ52707.1; 130 aa, - strand): hypothetical protein
- pnxW (BAJ52708.1; 244 aa, - strand): putative 3-ketoacyl-ACP reductase. predicted role: biosynthetic, additional; domain order PKS_KR
- BAJ52709.1 (137 aa, + strand): hypothetical protein
- BAJ52710.1 (405 aa, + strand): hypothetical protein
- BAJ52711.1 (138 aa, + strand): hypothetical protein
- BAJ52712.1 (152 aa, + strand): hypothetical protein

References: PMID 21102601

This cluster makes FD-594 (MIBiG BGC0000222).

Compounds
- FD-594: C47H56O20, 940.3365 Da; SMILES CCCC1CC2=CC3=C(C(O)=C2C(=O)O1)C1=C(O)C2=C(OC4=C(C(O)=C(O[C@H]5C[C@@H](O)[C@H](O[C@H]6C[C@@H](O)[C@H](O[C@H]7C[C@@H](OC)[C@H](O)[C@@H](C)O7)[C@@H](C)O6)[C@@H](C)O5)C=C4)C2=O)C(OC)=C1C(O)C3O; bioactivity: antibacterial, cytotoxic; database ids npatlas:NPA01710